Relations of Homo sapiens SIK1 in HumanCyc, through Pathway Commons
These relations were computed from reaction records, so a cited paper may support only one of the underlying steps.

SIK1 catalyses a step that follows the step catalysed by OGA [PMID 11788610].